Pathway figure: Systematic review of the research progress of non-coding RNA in neuroinflammation and immune regulation in cerebral infarction/ischemia-reperfusion injury
Paper: A systematic review of the research progress of non-coding RNA in neuroinflammation and immune regulation in cerebral infarction/ischemia-reperfusion injury. Kailin Yang, et al. Front Immunol. 2022;13:930171. PMC9585453, F4
Automatic matches of the figure's words to Homo sapiens gene names (unchecked): NEAT1, CTNNB1, GSK3B, LRP6, LRP5, APC

Caption: The action mode of ncRNAs in the Wnt signaling pathway.
